MNXR107684: 4-methylene-L-glutamine amidohydrolase

Reaction: 4-methylene-L-glutamate (MNXM2086) + NH4(+) (MNXM729302) = 4-methylene-L-glutamine (MNXM2335) + H2O (WATER)
Mass and charge balanced.
EC numbers: 3.5.1.67 (4-methyleneglutaminase)

The same reaction in each source database:
- KEGG R02712 (4-methylene-L-glutamine amidohydrolase): 4-Methylene-L-glutamine + H2O <=> 4-Methylene-L-glutamate + Ammonia
- MetaCyc 4-METHYLENEGLUTAMINASE-RXN: 4-methylene-L-glutamine + H2O => 4-methylene-L-glutamate + ammonium
- Rhea 14741: 4-methylene-L-glutamine + H2O = 4-methylene-L-glutamate + NH4(+)
- ModelSEED rxn01957 (4-Methylene-L-glutamine amidohydrolase; 4-methylene-L-glutamine amidohydrolase; 4-methyleneglutaminase; 4-methyleneglutamine amidohydrolase; 4-methyleneglutamine deamidase; R02712): H2O + 4-Methylene-L-glutamine = NH3 + 4-Methylene-L-glutamate
- ModelSEED rxn47892: H2O + 4-Methylene-L-glutamine = 4-Methylene-L-glutamate + NH4+
